Category: Bone marrow stromal cells
Organism: Homo sapiens
Source: UniProt tissue, tissue

Members (2):
1. CD164, CDC42EP1